cyclobis-(1->3)-alpha-isomaltosyl (cpd33329) in ModelSEED biochemistry

formula C24H40O20, charge 0, mass 648.568; SMILES OC[C@H]1O[C@@H]2OC[C@H]3O[C@H](O[C@@H]4[C@@H](O)[C@@H](OC[C@H]5O[C@H](O[C@H]([C@H]2O)[C@@H]1O)[C@H](O)[C@@H](O)[C@@H]5O)O[C@H](CO)[C@H]4O)[C@H](O)[C@@H](O)[C@@H]3O; InChIKey NIFXVRWMHZPIFE-KCLHJWPFSA-N

Synonyms: cyclic tetrasaccharide IV; cycloalternan; cyclobis-(1->3)-alpha-D-isomaltosyl; cyclobis-(1->6)-alpha-nigerosyl

MetaCyc CPD-19461; ChEBI 136822

Formed in:
- 2 Brachiose => 2 H2O + cyclobis-(1->3)-alpha-isomaltosyl (rxn45918, EC 3.2.1.204)
- alpha-D-glucopyranosyl-(1->6)-alpha-D-glucopyranosyl-(1->3)-alpha-D-glucopyranosyl-(1->6)-D-glucopyranose => H2O + cyclobis-(1->3)-alpha-isomaltosyl (rxn46610)
- alpha-isomaltosyl-(1->3)-alpha-isomaltosyl-(1->4)-D-maltotriose => Amylotriose + cyclobis-(1->3)-alpha-isomaltosyl (rxn56875)